Biosynthesis of diazaquinomycin H, diazaquinomycin J in Micromonospora sp. B006

Organism: Micromonospora sp. B006 (NCBI taxon 2201999)
Biosynthetic class: other
Locus: CP030865.1, positions 3038865-3097062. Evidence linking the locus to the compound: Knock-out studies
Annotation: completeness complete, quality questionable.

Compounds
diazaquinomycin H: C22H26N2O4, 382.1893 Da; SMILES CC1=CC(=O)NC2=C1C(=O)C3=C(C2=O)NC(=O)C=C3CCCCCCC(C)C; bioactivity: antibacterial; structure evidence: NMR; Mass spectrometry; database ids pubchem:134815171
diazaquinomycin J: C23H28N2O4, 396.2049 Da; SMILES CC1=CC(=O)NC2=C1C(=O)C3=C(C2=O)NC(=O)C=C3CCCCCCCC(C)C; bioactivity: antibacterial; structure evidence: NMR; Mass spectrometry; database ids pubchem:134815172

key publication containing the BGC:Braesel et al. (2019) Diazaquinomycin biosynthetic gene clusters from marine and freshwater actionmycetes. J. Nat. Prod., in revision

Genes, in cluster order
daqJ (MicB006_2892, AXO35173.1; 405 aa, - strand): 2-keto-3-deoxy-D-arabino-heptulosonate-7- phosphate synthase II. role: precursor biosynthesis; EC 2.5.1.54
MicB006_2893 (AXO35174.1; 532 aa, - strand): hypothetical protein. predicted role: biosynthetic, additional
MicB006_2894 (AXO35175.1; 559 aa, - strand): SSS sodium solute transporter superfamily
MicB006_2895 (AXO35176.1; 111 aa, - strand): putative membrane protein
MicB006_2896 (AXO35177.1; 246 aa, + strand): hypothetical protein
MicB006_2897 (AXO35178.1; 233 aa, - strand): short-chain dehydrogenase/reductase SDR. predicted role: biosynthetic, additional; domain order PKS_KR
daqH (MicB006_2898, AXO35179.1; 224 aa, - strand): isochorismatase. role: precursor biosynthesis; EC 3.3.2.1
daqI (MicB006_2899, AXO35180.1; 261 aa, - strand): 2,3-dihydro-2,3-dihydroxybenzoate dehydrogenase. role: precursor biosynthesis; domain order PKS_KR; EC 1.3.1.28
MicB006_2900 (AXO35181.1; 389 aa, - strand): putative n-hydroxybenzoate hydroxylase. predicted role: other
MicB006_2901 (AXO35182.1; 438 aa, - strand): phenylacetate-coenzyme A ligase. predicted role: biosynthetic, additional; domain order AMP-binding; EC 6.2.1.30
MicB006_2902 (AXO35183.1; 253 aa, - strand): hypothetical protein
MicB006_2903 (AXO35184.1; 367 aa, - strand): 37-dideoxy-D-threo-hepto-2 6-diulosonate synthase
MicB006_2904 (AXO35185.1; 274 aa, - strand): 2-amino-37-dideoxy-D-threo-hept-6-ulosonate synthase
MicB006_2905 (AXO35186.1; 427 aa, - strand): aspartokinase. EC 2.7.2.4
daqG (MicB006_2906, AXO35187.1; 654 aa, + strand): anthranilate synthase. role: precursor biosynthesis
MicB006_2907 (AXO35188.1; 132 aa, + strand): hypothetical protein
MicB006_2908 (AXO35189.1; 129 aa, - strand): glyoxalase/bleomycin resistance protein/dioxygenase
MicB006_2909 (AXO35190.1; 653 aa, - strand): multicopper oxidase
MicB006_2910 (AXO35191.1; 151 aa, - strand): hypothetical protein
MicB006_2911 (AXO35192.1; 131 aa, - strand): hypothetical protein
MicB006_2912 (AXO35193.1; 220 aa, - strand): DNA-binding response regulator LuxR family. predicted role: regulatory
MicB006_2913 (AXO35194.1; 370 aa, - strand): putative two-component system sensor kinase. predicted role: regulatory
MicB006_2914 (AXO35195.1; 290 aa, - strand): hypothetical protein. predicted role: biosynthetic; domains orf2_PTase
MicB006_2915 (AXO35196.1; 391 aa, - strand): hydroxymethylglutaryl-CoA synthase. predicted role: biosynthetic; domains Chal_sti_synt_N; EC 2.3.3.10
MicB006_2916 (AXO35197.1; 330 aa, - strand): hydroxymethylglutaryl-CoA reductase. EC 1.1.1.34
MicB006_2917 (AXO35198.1; 360 aa, - strand): isopentenyl-diphosphate delta-isomerase. EC 5.3.3.2
MicB006_2918 (AXO35199.1; 369 aa, - strand): phosphomevalonate kinase. EC 2.7.4.2
MicB006_2919 (AXO35200.1; 346 aa, - strand): diphosphomevalonate decarboxylase. EC 4.1.1.33
MicB006_2920 (AXO35201.1; 349 aa, - strand): mevalonate kinase. EC 2.7.1.36
MicB006_2921 (AXO35202.1; 362 aa, - strand): geranylgeranyl pyrophosphate synthetase. predicted role: biosynthetic, additional; EC 2.5.1.29
MicB006_2922 (AXO35203.1; 879 aa, + strand): regulatory protein LuxR family. predicted role: regulatory
MicB006_2923 (AXO35204.1; 689 aa, - strand): transcriptional activator. predicted role: regulatory
MicB006_2924 (AXO35205.1; 710 aa, + strand): putative integral membrane export protein. predicted role: biosynthetic, additional
MicB006_2925 (AXO35206.1; 334 aa, + strand): enoyl-[acyl-carrier-protein] reductase. EC 1.3.1.9
daqQ (MicB006_2926, AXO35207.1; 138 aa, - strand): nuclear transport factor 2 family protein. role: scaffold biosynthesis
daqP (MicB006_2927, AXO35208.1; 222 aa, + strand): flavoprotein WrbA
daqM (MicB006_2928, AXO35209.1; 225 aa, - strand): transcriptional regulator TetR family. role: regulation
daqO (MicB006_2929, AXO35210.1; 231 aa, + strand): NAD-dependent epimerase. role: precursor biosynthesis; EC 1.5.1.30
daqK (MicB006_2930, AXO35211.1; 364 aa, + strand): mobile element protein/transposase
daqN (MicB006_2931, AXO35212.1; 322 aa, - strand): 3-oxoacyl-[acyl-carrier-protein] synthase KASIII. role: precursor biosynthesis; domains fabH; EC 2.3.1.180
daqR (MicB006_2932, AXO35213.1; 274 aa, + strand): amidohydrolase. role: precursor biosynthesis
daqS (MicB006_2933, AXO35214.1; 269 aa, + strand): arylamine N-acetyltransferase 1. role: scaffold biosynthesis; EC 2.3.1.5
daqT (MicB006_2934, AXO35215.1; 279 aa, + strand): arylamine N-acetyltransferase 1. role: scaffold biosynthesis; EC 2.3.1.5
daqA (MicB006_2935, AXO35216.1; 350 aa, + strand): NADPH:quinone reductase. role: precursor biosynthesis; domain order PKS_ER
daqV (MicB006_2936, AXO35217.1; 565 aa, - strand): transcriptional regulator. role: regulation
daqB (MicB006_2937, AXO35218.1; 180 aa, + strand): SRPBCC family protein. role: scaffold biosynthesis; domain order Polyketide_cyc2
daqC (MicB006_2938, AXO35219.1; 523 aa, + strand): long-chain acyl-CoA synthetase. role: precursor biosynthesis; domain order AMP-binding
daqD (MicB006_2939, AXO35220.1; 402 aa, + strand): FAD-dependent oxidoreductase. role: precursor biosynthesis; domains DAO
daqE (MicB006_2940, AXO35221.1; 657 aa, + strand): FAD-binding protein. role: precursor biosynthesis
daqF (MicB006_2941, AXO35222.1; 474 aa, + strand): 3-carboxy-ciscis-muconate cycloisomerase. role: precursor biosynthesis; EC 5.5.1.2

References: doi:10.1021/acs.jnatprod.8b00394, doi:10.1021/acsinfecdis.5b00005, PMID 30896942